MNXR160093: Very long O-antigen consisting of 100 repeat units group O:66 to lipopolysaccharide ligase

Reaction: Extracellular lipopolysaccharide group O:66 with a very long O antigen polysaccharide (MNXM1092192) + undecaprenyl diphosphate (MNXM1364680) = Periplasmic O antigen group O:66 polysaccharide with a very long chain length (100 repeat units) (MNXM1092400) + Core oligosaccharide lipid A (MNXM47647)
Not balanced or not checked.
Compounds:
- Extracellular lipopolysaccharide group O:66 with a very long O antigen polysaccharide (MNXM1092192; biggM:LPS66_VL)
- undecaprenyl diphosphate (MNXM1364680; chebi:53042), C55H92O7P2, charge 0, SMILES CC(C)=CCCC(C)=CCCC(C)=CCCC(C)=CCCC(C)=CCCC(C)=CCCC(C)=CCCC(C)=CCCC(C)=CCCC(C)=CCCC(C)=CCOP(=O)(O)OP(=O)(O)O
- Periplasmic O antigen group O:66 polysaccharide with a very long chain length (100 repeat units) (MNXM1092400; biggM:OA66_VL)
- Core oligosaccharide lipid A (MNXM47647; biggM:colipa), C176H307N2O100P4, charge -7, SMILES CCCCCCCCCCCCCC(=O)OC(CCCCCCCCCCC)CC(=O)OC1C(NC(=O)CC(CCCCCCCCCCC)OC(=O)CCCCCCCCCCC)C(OCC2OC(OP(=O)([O-])O)C(NC(=O)CC(O)CCCCCCCCCCC)C(OC(=O)CC(O)CCCCCCCCCCC)C2O)OC(COC2(C(=O)[O-])CC(OC3(C(=O)[O-])CC(OC4(C(=O)[O-])CC(O)C(O)C(C(O)CO)O4)C(OC4OC(C)C(O)C(O)C4O)C(C(O)CO)O3)C(OC3OC(C(O)CO)C(OP(=O)([O-])O)C(OC4OC(C(O)COC5OC(C(O)CO)C(O)C(O)C5O)C(OP(=O)([O-])O)C(OC5OC(COC6OC(CO)C(O)C(O)C6O)C(O)C(OC6OC(CO)C(O)C(O)C6OC6OC(COC7OC(C(O)CO)C(O)C(O)C7O)C(O)C(O)C6O)C5O)C4O)C3O)C(C(O)CO)O2)C1OP(=O)([O-])O

The same reaction in each source database:
- BiGG OA66LVL (Very long O-antigen consisting of 100 repeat units group O:66 to lipopolysaccharide ligase): H+ + Undecaprenyl diphosphate + Extracellular lipopolysaccharide group O:66 with a very long O antigen polysaccharide = Core oligosaccharide lipid A + Periplasmic O antigen group O:66 polysaccharide with a very long chain length (100 repeat units)
